ACP6 (Homo sapiens): relations recorded in Comparative Toxicogenomics Database

ACP6 is affected by Resveratrol [PMID 26667767]; S-(1,2-dichlorovinyl)-L-cysteine [PMID 35811015]; acrylamide [PMID 32763439]; aflatoxin B1 [PMID 30157460]; cisplatin [PMID 27392435]; copper(II) sulfate [PMID 19549813]; cyclosporin A [PMID 25562108]; doxorubicin [PMID 29803840]; isotretinoin [PMID 20436886]; lipopolysaccharide [PMID 26667767, 35811015]; nickel atom [PMID 24768652, 25583101]; paracetamol [PMID 25704631]; sodium arsenite [PMID 28589171]; temozolomide [PMID 31758290]; tunicamycin [PMID 29453283]; valproic acid [PMID 23179753, 29154799].